Murein Recycling in Escherichia coli O83:H1 str. NRG 857C
Subsystem of iNRG857_1313, a genome-scale metabolic model of Escherichia coli O83:H1 str. NRG 857C. It holds 37 reactions and 28 genes.

- H2O + Two disacharide linked murein units, tripeptide crosslinked tetrapeptide (A2pm->D-ala) (middle of chain) -> Two linked disacharide tetrapeptide and tripeptide murein units (uncrosslinked, middle of chain) in the periplasm. Murein D,D-endopeptidase (murein3px4p) (periplasm), encoded by NRG857_15780 or mepA or pbpG.
- Two linked disacharide tetrapeptide and tripeptide murein units (uncrosslinked, middle of chain) -> N-Acetyl-D-glucosamine(anhydrous)N-Acetylmuramyl-tripeptide + N-Acetyl-D-glucosamine(anhydrous)N-Acetylmuramyl-tetrapeptide in the periplasm. Murein lytic transglycosylase (murein4p3p) (periplasm), encoded by NRG857_06090 or NRG857_12700 or mltC or NRG857_22220 or mltA or NRG857_13215.
- N-Acetyl-D-glucosamine(anhydrous)N-Acetylmuramyl-tripeptide + H2O -> L-alanine-D-glutamate-meso-2,6-diaminoheptanedioate + N-Acetyl-D-glucosamine(anhydrous)N-Acetylmuramic acid in the periplasm. N-Acetyl-D-glucosamine(anhydrous)N-Acetylmuramyl-tripeptide amidase (periplasm), encoded by NRG857_12195 or NRG857_13915 or NRG857_21190.
- L-alanine-D-glutamate-meso-2,6-diaminoheptanedioate [periplasm] + ATP [cytosol] + H2O [cytosol] -> L-alanine-D-glutamate-meso-2,6-diaminoheptanedioate [cytosol] + ADP [cytosol] + H+ [cytosol] + Phosphate [cytosol]. Tripeptide (LalaDgluMdap) transport via ABC system (periplasm), encoded by NRG857_06825 and oppB and NRG857_06395 and oppD and NRG857_06405.
- L-alanine-D-glutamate-meso-2,6-diaminoheptanedioate + H2O -> Meso-2,6-Diaminoheptanedioate + L-alanine-D-glutamate in the cytosol. L-alanyl-gamma-D-glutamyl-meso-diaminopimelate hydrolase, encoded by NRG857_06805.
- L-alanine-D-glutamate <-> L-alanine-L-glutamate in the cytosol. L-alanyl-gamma-glutamate epimerase (EC 5.1.1.20), encoded by NRG857_06800.
- L-alanine-L-glutamate + H2O -> L-Alanine + L-Glutamate in the cytosol. L-alanyl-gamma-L-glutamate peptidase (EC 3.4.13.18), encoded by NRG857_01290.
- L-alanine-D-glutamate-meso-2,6-diaminoheptanedioate + ATP + UDP-N-acetylmuramate -> ADP + H+ + Phosphate + UDP-N-acetylmuramoyl-L-alanyl-D-gamma-glutamyl-meso-2,6-diaminopimelate in the cytosol. UDP-N-acetylmuramate:L-alanyl-gamma-D-glutamyl-meso-diaminopimelate ligase, encoded by NRG857_21530.
- N-Acetyl-D-glucosamine(anhydrous)N-Acetylmuramic acid [periplasm] + H+ [periplasm] -> N-Acetyl-D-glucosamine(anhydrous)N-Acetylmuramic acid [cytosol] + H+ [cytosol]. GlcNAc-anhMurNAc transport in via proton symport (periplasm), encoded by ampG.
- N-Acetyl-D-glucosamine(anhydrous)N-Acetylmuramic acid + H2O -> N-Acetyl-D-glucosamine + 1,6-anhydrous-N-Acetylmuramate in the cytosol. N-Acetyl-D-glucosamine(anhydrous)N-Acetylmuramyl beta -1,4-N-acetylglucosaminidase, encoded by NRG857_05340.
- N-Acetyl-D-glucosamine + ATP -> N-Acetyl-D-glucosamine 6-phosphate + ADP + H+ in the cytosol. N-acetylglucosamine kinase (EC 2.7.1.59), encoded by NRG857_05400.
- 1,6-anhydrous-N-Acetylmuramate + ATP + H2O -> N-acetylmuramate 6-phosphate + ADP + H+ in the cytosol. 1,6-anhydrous-N-Acetylmuramate kinase, encoded by anmK.
- N-Acetyl-D-glucosamine(anhydrous)N-Acetylmuramyl-tripeptide [periplasm] + H+ [periplasm] -> N-Acetyl-D-glucosamine(anhydrous)N-Acetylmuramyl-tripeptide [cytosol] + H+ [cytosol]. GlcNAc-anhMurNAc tripeptide transport in via proton symport (periplasm), encoded by ampG.
- N-Acetyl-D-glucosamine(anhydrous)N-Acetylmuramyl-tripeptide + H2O -> L-alanine-D-glutamate-meso-2,6-diaminoheptanedioate + N-Acetyl-D-glucosamine(anhydrous)N-Acetylmuramic acid in the cytosol. N-Acetyl-D-glucosamine(anhydrous)N-Acetylmuramyl-tripeptide amidase, encoded by NRG857_00550.
- N-Acetyl-D-glucosamine(anhydrous)N-Acetylmuramyl-tripeptide + H2O -> N-Acetyl-D-glucosamine + 1,6-anhydrous-N-Acetylmuramyl-tripeptide in the cytosol. N-Acetyl-D-glucosamine(anhydrous)N-Acetylmuramyl-tripeptide beta -1,4-N-acetylglucosaminidase, encoded by NRG857_05340.
- 1,6-anhydrous-N-Acetylmuramyl-tripeptide + H2O -> L-alanine-D-glutamate-meso-2,6-diaminoheptanedioate + 1,6-anhydrous-N-Acetylmuramate in the cytosol. Anhydrous-N-Acetylmuramyl-tripeptide amidase, encoded by NRG857_00550.
- N-Acetyl-D-glucosamine(anhydrous)N-Acetylmuramyl-tetrapeptide + H2O -> L-alanine-D-glutamate-meso-2,6-diaminoheptanedioate-D-alanine + N-Acetyl-D-glucosamine(anhydrous)N-Acetylmuramic acid in the periplasm. N-Acetyl-D-glucosamine(anhydrous)N-Acetylmuramyl-tetrapeptide amidase (periplasm), encoded by NRG857_12195 or NRG857_13915 or NRG857_21190.
- L-alanine-D-glutamate-meso-2,6-diaminoheptanedioate-D-alanine + H2O -> L-alanine-D-glutamate-meso-2,6-diaminoheptanedioate + D-Alanine in the periplasm. Tetrapeptide L,D-carboxypeptidase (periplasm), no gene assigned.
- L-alanine-D-glutamate-meso-2,6-diaminoheptanedioate-D-alanine [periplasm] + ATP [cytosol] + H2O [cytosol] -> L-alanine-D-glutamate-meso-2,6-diaminoheptanedioate-D-alanine [cytosol] + ADP [cytosol] + H+ [cytosol] + Phosphate [cytosol]. Tetrapeptide (LalaDgluMdapDala) transport via ABC system (periplasm), encoded by NRG857_06385 and oppB and NRG857_06395 and oppD and NRG857_06405.
- L-alanine-D-glutamate-meso-2,6-diaminoheptanedioate-D-alanine + H2O -> L-alanine-D-glutamate-meso-2,6-diaminoheptanedioate + D-Alanine in the cytosol. Tetrapeptide L,D-carboxypeptidase, encoded by ldcA.
- L-alanine-D-glutamate-meso-2,6-diaminoheptanedioate-D-alanine + ATP + UDP-N-acetylmuramate -> ADP + H+ + Phosphate + UDP-N-acetylmuramoyl-L-alanyl-D-gamma-glutamyl-meso-2,6-diaminopimelate-D-alanine in the cytosol. UDP-N-acetylmuramate:L-alanyl-gamma-D-glutamyl-meso-diaminopimelate-D-alanine ligase, encoded by NRG857_21530.
- H2O + UDP-N-acetylmuramoyl-L-alanyl-D-gamma-glutamyl-meso-2,6-diaminopimelate-D-alanine -> D-Alanine + UDP-N-acetylmuramoyl-L-alanyl-D-gamma-glutamyl-meso-2,6-diaminopimelate in the cytosol. UDP-N-acetylmuramoyl-L-alanyl-D-gamma-glutamyl-meso-2,6-diaminopimelate-D-alanine L,D-carboxypeptidase, encoded by ldcA.
- N-Acetyl-D-glucosamine(anhydrous)N-Acetylmuramyl-tetrapeptide + H2O -> D-Alanine + N-Acetyl-D-glucosamine(anhydrous)N-Acetylmuramyl-tripeptide in the periplasm. N-Acetyl-D-glucosamine(anhydrous)N-Acetylmuramyl-tetrapeptide L,D-carboxypeptidase (periplasmic), no gene assigned.
- N-Acetyl-D-glucosamine(anhydrous)N-Acetylmuramyl-tetrapeptide [periplasm] + H+ [periplasm] -> N-Acetyl-D-glucosamine(anhydrous)N-Acetylmuramyl-tetrapeptide [cytosol] + H+ [cytosol]. GlcNAc-anhMurNAc tetrapeptide transport in via proton symport (periplasm), encoded by ampG.
- N-Acetyl-D-glucosamine(anhydrous)N-Acetylmuramyl-tetrapeptide + H2O -> L-alanine-D-glutamate-meso-2,6-diaminoheptanedioate-D-alanine + N-Acetyl-D-glucosamine(anhydrous)N-Acetylmuramic acid in the cytosol. N-Acetyl-D-glucosamine(anhydrous)N-Acetylmuramyl-tetrapeptide amidase, encoded by NRG857_00550.
- N-Acetyl-D-glucosamine(anhydrous)N-Acetylmuramyl-tetrapeptide + H2O -> D-Alanine + N-Acetyl-D-glucosamine(anhydrous)N-Acetylmuramyl-tripeptide in the cytosol. N-Acetyl-D-glucosamine(anhydrous)N-Acetylmuramyl-tetrapeptide L,D-carboxypeptidase, encoded by ldcA.
- N-Acetyl-D-glucosamine(anhydrous)N-Acetylmuramyl-tetrapeptide + H2O -> N-Acetyl-D-glucosamine + 1,6-anhydrous-N-Acetylmuramyl-tetrapeptide in the cytosol. N-Acetyl-D-glucosamine(anhydrous)N-Acetylmuramyl-tetrapeptide beta -1,4-N-acetylglucosaminidase, encoded by NRG857_05340.
- 1,6-anhydrous-N-Acetylmuramyl-tetrapeptide + H2O -> L-alanine-D-glutamate-meso-2,6-diaminoheptanedioate-D-alanine + 1,6-anhydrous-N-Acetylmuramate in the cytosol. Anhydrous-N-Acetylmuramyl-tetrapeptide amidase, encoded by NRG857_00550.
- 1,6-anhydrous-N-Acetylmuramyl-tetrapeptide + H2O -> D-Alanine + 1,6-anhydrous-N-Acetylmuramyl-tripeptide in the cytosol. Anhydrous-N-Acetylmuramyl-tetrapeptide L,D-carboxypeptidase, encoded by ldcA.
- H2O + Two disacharide linked murein units, pentapeptide crosslinked tetrapeptide (A2pm->D-ala) (middle of chain) -> Two linked disacharide pentapeptide and tetrapeptide murein units (uncrosslinked, middle of chain) in the periplasm. Murein D,D-endopeptidase (murein5px4p) (periplasm), encoded by NRG857_15780 or mepA or pbpG.
- H2O + Three disacharide linked murein units (tetrapeptide crosslinked tetrapeptide (A2pm->D-ala) & tetrapeptide corsslinked tetrapeptide (A2pm->D-ala)) (middle of chain) -> Three disacharide linked murein units (tetrapeptide crosslinked tetrapeptide (A2pm->D-ala), one uncrosslinked tetrapaptide) (middle of chain) in the periplasm. Murein D,D-endopeptidase (murein4px4px4p) (periplasm), encoded by NRG857_15780 or mepA or pbpG.
- Three disacharide linked murein units (tetrapeptide crosslinked tetrapeptide (A2pm->D-ala), one uncrosslinked tetrapaptide) (middle of chain) -> N-Acetyl-D-glucosamine(anhydrous)N-Acetylmuramyl-tetrapeptide + Two disacharide linked murein units, tetrapeptide corsslinked tetrapeptide (A2pm->D-ala) (middle of chain) in the periplasm. Murein lytic transglycosylase (murein4px4p4p) (periplasm), encoded by NRG857_13215 or NRG857_06090 or mltC or NRG857_12700 or NRG857_22220 or mltA.
- H2O + Two disacharide linked murein units, tetrapeptide corsslinked tetrapeptide (A2pm->D-ala) (middle of chain) -> Two linked disacharide tetrapeptide murein units (uncrosslinked, middle of chain) in the periplasm. Murein D,D-endopeptidase (murein4px4p) (periplasm), encoded by NRG857_15780 or mepA or pbpG.
- Two linked disacharide tetrapeptide murein units (uncrosslinked, middle of chain) -> 2 N-Acetyl-D-glucosamine(anhydrous)N-Acetylmuramyl-tetrapeptide in the periplasm. Murein lytic transglycosylase (murein4p4p) (periplasm), encoded by NRG857_12700 or mltC or NRG857_22220 or mltA or NRG857_13215 or NRG857_06090.
- H2O + Two disacharide linked murein units, tripeptide crosslinked tripeptide (A2pm->A2pm) (middle of chain) -> Two linked disacharide tripeptide murein units (uncrosslinked, middle of chain) in the periplasm. Murein L,D-endopeptidase (murein3px3p) (periplasm), no gene assigned.
- Two linked disacharide tripeptide murein units (uncrosslinked, middle of chain) -> 2 N-Acetyl-D-glucosamine(anhydrous)N-Acetylmuramyl-tripeptide in the periplasm. Murein lytic transglycosylase (murein3p3p) (periplasm), encoded by NRG857_06090 or mltC or NRG857_12700 or NRG857_22220 or mltA or NRG857_13215.
- H2O + Two disacharide linked murein units, pentapeptide corsslinked tripeptide (A2pm->A2pm) (middle of chain) -> Two linked disacharide pentapeptide and tripeptide murein units (uncrosslinked, middle of chain) in the periplasm. Murein L,D-endopeptidase (murein5px3p) (periplasm), no gene assigned.

Genes: NRG857_06825, oppB, NRG857_06395, oppD, NRG857_06405, ldcA, NRG857_06385, NRG857_05400, NRG857_00550, NRG857_12195, NRG857_13915, NRG857_21190, NRG857_05340, ampG, NRG857_06800, anmK, NRG857_06805, NRG857_01290, NRG857_15780, mepA, pbpG, NRG857_12700, mltC, NRG857_22220, mltA, NRG857_13215, NRG857_06090, NRG857_21530